PPT1 (Homo sapiens): relations recorded in Comparative Toxicogenomics Database
Gene-to-gene relations here were derived automatically, often by joining two papers through a shared chemical. They need not mean that one gene acts on the other.

PPT1 has its expression controlled by FGF2 [PMID 37664457].
PPT1 is affected by 1-chloro-2,4-dinitrobenzene; 2,2',4,4'-Tetrabromodiphenyl ether [PMID 31675489]; 2,4,6-tribromophenol [PMID 31675489]; 2,4-dibromophenyl 2,4,6-tribromophenyl ether [PMID 31675489]; N(alpha)-methyl-L-tryptophan [PMID 31054353]; acrolein [PMID 32699268, 32845096]; all-trans-retinoic acid [PMID 33167477]; alpha-pinene [PMID 32699268]; aristolochic acid A [PMID 33212167]; beauvericin [PMID 32407736]; benzo[a]pyrene [PMID 22228805, 26001963, 27901495, 32234424, 35678645]; benzo[e]pyrene [PMID 30157460]; bisphenol A [PMID 20678512, 30248606, 31675489]; cadmium atom [PMID 35301059]; chloroquine; cobalt dichloride [PMID 19320972]; cyclosporin A [PMID 20106945, 25562108]; decabromodiphenyl ether [PMID 31675489]; diethylstilbestrol [PMID 36621641]; doxorubicin [PMID 29803840]; enniatin [PMID 32407736]; gallic acid [PMID 34408198]; glycidyl methacrylate [PMID 36641056]; hydroxychloroquine; ivermectin [PMID 32959892].
PPT1 is affected by methapyrilene [PMID 30157460]; orlistat [PMID 30667213]; ozone [PMID 32699268, 32845096, 35430440]; paclitaxel [PMID 30667213]; paracetamol [PMID 22230336]; sarin [PMID 19522546]; sodium arsenite [PMID 29319823]; sulindac sulfide [PMID 16184548]; valproic acid [PMID 15901671, 23179753, 29154799]; volatile organic compound [PMID 32699268].